Source: MetaCyc pathway diagram

Processes:
1. tyr => ammonium + 4-coumarate
   catalysed by: phenylalanine/tyrosine ammonia-lyase
2. O2 + 4-coumarate + FADH2 => FAD + H2O + trans-caffeate + H+
   catalysed by: HpaB
3. tyr + O2 + FADH2 => L-dopa + FAD + H2O + H+
   catalysed by: HpaB
4. L-dopa => trans-caffeate + ammonium
   catalysed by: phenylalanine/tyrosine ammonia-lyase
5. trans-caffeate + coenzyme A + ATP => diphosphate + trans-caffeoyl-CoA + AMP
   catalysed by: 4CL2; 4-coumarate coenzyme A ligase 1; FerA; caffeate-CoA ligase; cinnamate:CoA ligase [peroxisome]; 4-coumarate--CoA ligase 1
6. trans-caffeoyl-CoA + SAM => SAH + feruloyl-CoA + H+
   catalysed by: caffeoyl-CoA O-methyltransferase [multifunctional]; COMT; phenylpropanoid/flavonoid O-methyltransferase (needs or is activated by Mg2+, Co2+, Zn2+, Ca2+) (inhibited by Cu2+); AT4G26220; caffeoyl-CoA 3-O methyltransferase; caffeoyl-CoA O-methyltransferase
7. 2-oxoglutarate + O2 + feruloyl-CoA => CO2 + succinate + 6'-hydroxyferuloyl-CoA
   catalysed by: At3G13610; 4-coumaroyl 2'-hydroxylase (needs or is activated by Fe2+) (inhibited by psoralen); IbF6H2-1-1
8. 6'-hydroxyferuloyl-CoA => scopoletin + coenzyme A
9. O2 + trans-caffeoyl-CoA + 2-oxoglutarate => 2,4,6-trihydroxycinnamoyl-CoA + CO2 + succinate
   catalysed by: IbF6H2-1-1
10. 2,4,6-trihydroxycinnamoyl-CoA => coenzyme A + esculetin
11. ATP + 4-coumarate + coenzyme A => diphosphate + 4-coumaroyl-CoA + AMP
   catalysed by: 4-coumarate--CoA ligase 1; cinnamate:CoA ligase [peroxisome] (needs or is activated by K+ [peroxisome], Mg2+ [peroxisome]); 4CL2; 4-coumarate coenzyme A ligase 1; 4-coumarate coenzyme A ligase; 4-coumarate coenzyme A ligase (needs or is activated by Mg2+); sinapate coenzyme A ligase / 4-coumarate coenzyme A ligase; CouB; 4CL3; FerA; cinnamate:CoA ligase [peroxisome]
12. 4-coumaroyl-CoA + 2-oxoglutarate + O2 => 2,4-dihydroxycinnamoyl-CoA + succinate + CO2
   catalysed by: 4-coumaroyl 2'-hydroxylase (needs or is activated by Fe2+) (inhibited by psoralen); IbF6H2-1-1
13. 2,4-dihydroxycinnamoyl-CoA => coenzyme A + umbelliferone

The pathway described above is: coumarins biosynthesis (engineered)

Identifier: PWY-7398
